Relations of Homo sapiens NUTM2G in Comparative Toxicogenomics Database, through Pathway Commons

NUTM2G is affected by aristolochic acid A [PMID 33212167]; benzo[e]pyrene [PMID 30157460]; methapyrilene [PMID 30157460].